Curated chemical-gene interactions, Comparative Toxicogenomics Database
Organism: Rattus norvegicus

Effects on cell and tissue processes:
- [[Dexamethasone affects cellular metabolic process] which results in increased metabolism of Sunitinib] which results in increased abundance of the compound, in Plasma (PMID 39244184)

Compound: SU 12662 (MeSH C544393)
